Curated chemical-gene interactions, Comparative Toxicogenomics Database (part 2 of 3)
Organism: Rattus norvegicus

- imoxin inhibits the reaction [the compound results in increased expression of MAPK8 mRNA] (PMID 30259999)
- the compound results in increased expression of and results in increased phosphorylation of MAPK8 protein (PMID 30259999)
- parthenolide inhibits the reaction [the compound results in increased expression of MAPK8 mRNA] (PMID 30259999)
- pyrazolanthrone inhibits the reaction [the compound results in increased expression of MAPK8 mRNA] (PMID 30259999)
- pyrazolanthrone inhibits the reaction [the compound results in increased phosphorylation of MAPK8 protein] (PMID 30259999)
- Scopoletin inhibits the reaction [the compound results in increased phosphorylation of MAPK8 protein] (PMID 34979142)
- [Oleic Acid co-treated with the compound] affects the reaction [Chlorpyrifos results in decreased activity of MGLL protein] (PMID 35151815)
- MIR141 mRNA promotes the reaction [the compound results in decreased expression of NOTCH1 protein] (PMID 34897970)
- MIR141 mRNA promotes the reaction [the compound results in decreased expression of NOTCH1 protein modified form] (PMID 34897970)
- MIR141 mRNA promotes the reaction [the compound results in decreased expression of PSEN1 mRNA] (PMID 34897970)
- MIR141 mRNA promotes the reaction [the compound results in decreased expression of PSEN1 protein] (PMID 34897970)
- MIR141 mRNA promotes the reaction [the compound results in increased expression of PTEN protein] (PMID 34897970)
- Ethanol inhibits the reaction [[Oleic Acid co-treated with the compound] results in increased expression of MT1 mRNA] (PMID 26854922)
- [Oleic Acid co-treated with the compound] inhibits the reaction [Ethanol results in increased expression of MT1 mRNA] (PMID 26854922)
- [Oleic Acid co-treated with the compound] results in increased expression of MT1 mRNA (PMID 26854922)
- [Oleic Acid co-treated with the compound] results in increased expression of MT2A mRNA (PMID 26854922)
- acetovanillone inhibits the reaction [the compound results in increased expression of NCF1 mRNA] (PMID 24080574)
- U 0126 inhibits the reaction [the compound results in increased expression of NCF1 mRNA] (PMID 24080574)
- acetovanillone inhibits the reaction [the compound results in increased expression of NCF2 mRNA] (PMID 24080574)
- U 0126 inhibits the reaction [the compound results in increased expression of NCF2 mRNA] (PMID 24080574)
- Acetylcysteine inhibits the reaction [the compound results in increased expression of NFKB1 mRNA] (PMID 30259999)
- imoxin inhibits the reaction [the compound results in increased expression of NFKB1 mRNA] (PMID 30259999)
- parthenolide inhibits the reaction [the compound results in increased expression of NFKB1 mRNA] (PMID 30259999)
- pyrazolanthrone inhibits the reaction [the compound results in increased expression of NFKB1 mRNA] (PMID 30259999)
- [the compound co-treated with Sincalide] results in increased degradation of NFKBIA protein (PMID 26873426)
- Quercetin inhibits the reaction [[Sincalide co-treated with the compound] results in increased degradation of NFKBIA protein] (PMID 26873426)
- [the compound co-treated with Sincalide] results in increased degradation of NFKBIB protein (PMID 26873426)
- Quercetin inhibits the reaction [[Sincalide co-treated with the compound] results in increased degradation of NFKBIB protein] (PMID 26873426)
- Acetylcysteine inhibits the reaction [the compound results in increased expression of NLRP3 mRNA] (PMID 30259999)
- Cadmium promotes the reaction [the compound results in increased expression of NLRP3 protein] (PMID 39142430)
- imoxin inhibits the reaction [the compound results in increased expression of NLRP3 mRNA] (PMID 30259999)
- Lead promotes the reaction [the compound results in increased expression of NLRP3 protein] (PMID 37244597)
- the compound promotes the reaction [Lead results in increased expression of NLRP3 protein] (PMID 37244597)
- parthenolide inhibits the reaction [the compound results in increased expression of NLRP3 mRNA] (PMID 30259999)
- pyrazolanthrone inhibits the reaction [the compound results in increased expression of NLRP3 mRNA] (PMID 30259999)
- SRT1720 inhibits the reaction [Lead promotes the reaction [the compound results in increased expression of NLRP3 protein]] (PMID 37244597)
- SRT1720 inhibits the reaction [the compound promotes the reaction [Lead results in increased expression of NLRP3 protein]] (PMID 37244597)
- SRT1720 inhibits the reaction [the compound results in increased expression of NLRP3 protein] (PMID 37244597)
- Acetylcysteine inhibits the reaction [the compound results in increased expression of NOS2 mRNA] (PMID 30259999)
- AICA ribonucleotide inhibits the reaction [the compound results in increased expression of NOS2 mRNA] (PMID 25108154)
- imoxin inhibits the reaction [the compound results in increased expression of NOS2 mRNA] (PMID 30259999)
- Metformin inhibits the reaction [the compound results in increased expression of NOS2 mRNA] (PMID 25108154)
- parthenolide inhibits the reaction [the compound results in increased expression of NOS2 mRNA] (PMID 30259999)
- pyrazolanthrone inhibits the reaction [the compound results in increased expression of NOS2 mRNA] (PMID 30259999)
- Quercetin inhibits the reaction [the compound results in increased expression of NOS2 mRNA] (PMID 22713545)
- Resveratrol inhibits the reaction [the compound results in increased expression of NOS2 mRNA] (PMID 25108154)
- Salicylic Acid inhibits the reaction [the compound results in increased expression of NOS2 mRNA] (PMID 25108154)
- AICA ribonucleotide inhibits the reaction [the compound inhibits the reaction [Acetylcholine results in increased phosphorylation of NOS3 protein]] (PMID 25108154)
- Metformin inhibits the reaction [the compound inhibits the reaction [Acetylcholine results in increased phosphorylation of NOS3 protein]] (PMID 25108154)
- the compound inhibits the reaction [Acetylcholine results in increased phosphorylation of NOS3 protein] (PMID 25108154)
- Resveratrol inhibits the reaction [the compound inhibits the reaction [Acetylcholine results in increased phosphorylation of NOS3 protein]] (PMID 25108154)
- Salicylic Acid inhibits the reaction [the compound inhibits the reaction [Acetylcholine results in increased phosphorylation of NOS3 protein]] (PMID 25108154)
- acetovanillone inhibits the reaction [the compound results in increased expression of NOXA1 mRNA] (PMID 24080574)
- U 0126 inhibits the reaction [the compound results in increased expression of NOXA1 mRNA] (PMID 24080574)
- acetovanillone inhibits the reaction [the compound results in increased expression of NOXO1 mRNA] (PMID 24080574)
- U 0126 inhibits the reaction [the compound results in increased expression of NOXO1 mRNA] (PMID 24080574)
- [Oleic Acid co-treated with the compound] results in increased expression of NR1H3 mRNA (PMID 26190035)
- [Oleic Acid co-treated with the compound] results in increased expression of P2RX7 mRNA (PMID 25348860)
- [Oleic Acid co-treated with the compound] results in increased expression of P2RX7 protein (PMID 25348860)
- Resveratrol inhibits the reaction [[Oleic Acid co-treated with the compound] results in increased expression of P2RX7 mRNA] (PMID 25348860)
- Resveratrol inhibits the reaction [[Oleic Acid co-treated with the compound] results in increased expression of P2RX7 protein] (PMID 25348860)
- 3-aminobenzamide inhibits the reaction [the compound results in decreased expression of PDX1 protein] (PMID 19513971)
- geniposide inhibits the reaction [the compound results in decreased expression of PDX1 protein] (PMID 22819839)
- [Oleic Acid co-treated with the compound] results in increased expression of PLIN2 mRNA (PMID 25048947)
- [Oleic Acid co-treated with the compound] results in increased expression of PLIN5 mRNA (PMID 25048947)
- tetrabromobisphenol A promotes the reaction [[Oleic Acid co-treated with the compound] results in increased expression of PLIN5 mRNA] (PMID 25048947)
- Cadmium promotes the reaction [the compound results in decreased expression of PNPLA2 protein] (PMID 39142430)
- Bezafibrate inhibits the reaction [[Oleic Acid co-treated with the compound] results in decreased expression of PPARA mRNA] (PMID 26190035)
- Bezafibrate inhibits the reaction [[Oleic Acid co-treated with the compound] results in decreased expression of PPARA protein] (PMID 26190035)
- [Oleic Acid co-treated with the compound] results in decreased expression of PPARA mRNA (PMID 26190035)
- [Oleic Acid co-treated with the compound] results in decreased expression of PPARA protein (PMID 26190035)
- [Oleic Acid co-treated with the compound] results in increased expression of PPARA mRNA (PMID 26854922)
- quercetin 3-O-glucuronide inhibits the reaction [[Oleic Acid co-treated with the compound] results in decreased expression of PPARA mRNA] (PMID 26190035)
- quercetin 3-O-glucuronide inhibits the reaction [[Oleic Acid co-treated with the compound] results in decreased expression of PPARA protein] (PMID 26190035)
- [tetrabromobisphenol A co-treated with Oleic Acid co-treated with the compound] results in decreased expression of PPARA mRNA (PMID 25048947)
- [Triiodothyronine co-treated with Oleic Acid co-treated with the compound] results in decreased expression of PPARA mRNA (PMID 25048947)
- Bezafibrate inhibits the reaction [[Oleic Acid co-treated with the compound] results in decreased expression of PPARB mRNA] (PMID 26190035)
- [Oleic Acid co-treated with the compound] results in decreased expression of PPARB mRNA (PMID 26190035)
- [Oleic Acid co-treated with the compound co-treated with Ethanol] results in increased expression of PPARD mRNA (PMID 26854922)
- [Oleic Acid co-treated with the compound] results in decreased expression of PPARD mRNA (PMID 25048947)
- tetrabromobisphenol A inhibits the reaction [[Oleic Acid co-treated with the compound] results in decreased expression of PPARD mRNA] (PMID 25048947)
- AICA ribonucleotide inhibits the reaction [the compound results in decreased expression of PPARG mRNA] (PMID 25108154)
- Ethanol inhibits the reaction [[Oleic Acid co-treated with the compound] results in increased expression of PPARG mRNA] (PMID 26854922)
- Metformin inhibits the reaction [the compound results in decreased expression of PPARG mRNA] (PMID 25108154)
- [Oleic Acid co-treated with the compound] inhibits the reaction [Ethanol results in increased expression of PPARG mRNA] (PMID 26854922)
- [Oleic Acid co-treated with the compound] results in increased expression of PPARG mRNA (PMID 25048947, 26190035, 26854922)
- Resveratrol inhibits the reaction [the compound results in decreased expression of PPARG mRNA] (PMID 25108154)
- Salicylic Acid inhibits the reaction [the compound results in decreased expression of PPARG mRNA] (PMID 25108154)
- tetrabromobisphenol A inhibits the reaction [[Oleic Acid co-treated with the compound] results in increased expression of PPARG mRNA] (PMID 25048947)
- Triiodothyronine inhibits the reaction [[Oleic Acid co-treated with the compound] results in increased expression of PPARG mRNA] (PMID 25048947)
- AICA ribonucleotide inhibits the reaction [the compound results in increased phosphorylation of RELA protein] (PMID 25108154)
- dorsomorphin inhibits the reaction [AICA ribonucleotide inhibits the reaction [the compound results in increased phosphorylation of RELA protein]] (PMID 25108154)
- dorsomorphin inhibits the reaction [Metformin inhibits the reaction [the compound results in increased phosphorylation of RELA protein]] (PMID 25108154)
- dorsomorphin inhibits the reaction [Resveratrol inhibits the reaction [the compound results in increased phosphorylation of RELA protein]] (PMID 25108154)
- dorsomorphin inhibits the reaction [Salicylic Acid inhibits the reaction [the compound results in increased phosphorylation of RELA protein]] (PMID 25108154)
- Metformin inhibits the reaction [the compound results in increased phosphorylation of RELA protein] (PMID 25108154)
- Niacinamide inhibits the reaction [AICA ribonucleotide inhibits the reaction [the compound results in increased phosphorylation of RELA protein]] (PMID 25108154)
- Niacinamide inhibits the reaction [Metformin inhibits the reaction [the compound results in increased phosphorylation of RELA protein]] (PMID 25108154)
- Niacinamide inhibits the reaction [Resveratrol inhibits the reaction [the compound results in increased phosphorylation of RELA protein]] (PMID 25108154)
- Niacinamide inhibits the reaction [Salicylic Acid inhibits the reaction [the compound results in increased phosphorylation of RELA protein]] (PMID 25108154)
- Resveratrol inhibits the reaction [the compound results in increased phosphorylation of RELA protein] (PMID 25108154)
- Salicylic Acid inhibits the reaction [the compound results in increased phosphorylation of RELA protein] (PMID 25108154)
- STING1 protein promotes the reaction [the compound results in increased phosphorylation of RELA protein] (PMID 35235096)
- acetovanillone inhibits the reaction [the compound results in increased expression of RUNX2 mRNA] (PMID 24080574)
- U 0126 inhibits the reaction [the compound results in increased expression of RUNX2 mRNA] (PMID 24080574)
- Cadmium promotes the reaction [the compound results in increased expression of SCD protein] (PMID 39142430)
- SCD1 protein inhibits the reaction [the compound results in increased abundance of Ceramides] (PMID 22413010)
- SCD1 protein inhibits the reaction [the compound results in increased abundance of Reactive Oxygen Species] (PMID 22413010)
- SCD1 protein results in decreased susceptibility to the compound (PMID 22413010)
- [Ethanol co-treated with Oleic Acid co-treated with the compound] results in decreased expression of SIRT1 protein (PMID 26854922)
- Lead promotes the reaction [the compound results in decreased expression of SIRT1 protein] (PMID 37244597)
- the compound promotes the reaction [Lead results in decreased expression of SIRT1 protein] (PMID 37244597)
- Resveratrol inhibits the reaction [the compound results in decreased expression of SIRT1 mRNA] (PMID 22968147)
- SRT1720 inhibits the reaction [Lead promotes the reaction [the compound results in decreased expression of SIRT1 protein]] (PMID 37244597)
- SRT1720 inhibits the reaction [the compound promotes the reaction [Lead results in decreased expression of SIRT1 protein]] (PMID 37244597)
- Quercetin inhibits the reaction [the compound results in decreased expression of SLC2A4 protein] (PMID 22713545)
- [Glucose co-treated with the compound] results in decreased expression of SOD1 protein (PMID 28027979)
- [osteum co-treated with the compound] results in decreased expression of SOD2 protein (PMID 35798905)
- [Oleic Acid co-treated with the compound co-treated with Ethanol] results in increased expression of SREBF1 protein (PMID 26854922)
- [Oleic Acid co-treated with the compound] results in increased expression of SREBF1 mRNA (PMID 26190035)
- quercetin 3-O-glucuronide inhibits the reaction [[Oleic Acid co-treated with the compound] results in increased expression of SREBF1 mRNA] (PMID 26190035)
- Lead promotes the reaction [the compound results in decreased expression of SYN1 protein] (PMID 37244597)
- the compound promotes the reaction [Lead results in decreased expression of SYN1 protein] (PMID 37244597)
- SRT1720 inhibits the reaction [Lead promotes the reaction [the compound results in decreased expression of SYN1 protein]] (PMID 37244597)
- SRT1720 inhibits the reaction [the compound promotes the reaction [Lead results in decreased expression of SYN1 protein]] (PMID 37244597)
- Acetylcysteine inhibits the reaction [the compound results in increased expression of TNF mRNA] (PMID 30259999)
- AICA ribonucleotide inhibits the reaction [the compound results in increased expression of TNF mRNA] (PMID 25108154)
- imoxin inhibits the reaction [the compound results in increased expression of TNF mRNA] (PMID 30259999)
- Metformin inhibits the reaction [the compound results in increased expression of TNF mRNA] (PMID 25108154)
- [Oleic Acid co-treated with the compound] results in increased expression of TNF protein (PMID 26190035)
- [the compound co-treated with Sincalide] results in increased expression of TNF mRNA (PMID 26873426)
- [the compound co-treated with Sincalide] results in increased expression of TNF protein (PMID 26873426)
- parthenolide inhibits the reaction [the compound results in increased expression of TNF mRNA] (PMID 30259999)
- pyrazolanthrone inhibits the reaction [the compound results in increased expression of TNF mRNA] (PMID 30259999)
- quercetin 3-O-glucuronide inhibits the reaction [[Oleic Acid co-treated with the compound] results in increased expression of TNF protein] (PMID 26190035)
- Quercetin inhibits the reaction [the compound results in increased expression of TNF mRNA] (PMID 22713545)
- Quercetin inhibits the reaction [[Sincalide co-treated with the compound] results in increased expression of TNF protein] (PMID 26873426)
- Resveratrol inhibits the reaction [the compound results in increased expression of TNF mRNA] (PMID 25108154)
- Salicylic Acid inhibits the reaction [the compound results in increased expression of TNF mRNA] (PMID 25108154)
- [Oleic Acid co-treated with the compound co-treated with Ethanol] results in decreased expression of UCP2 protein (PMID 26854922)
- [Oleic Acid co-treated with the compound] results in decreased expression of UCP2 mRNA (PMID 25048947)
- [Oleic Acid co-treated with the compound] results in increased expression of UCP2 mRNA (PMID 25048947)
- [Oleic Acid co-treated with the compound] results in increased expression of UCP2 protein (PMID 25048947)
- tetrabromobisphenol A promotes the reaction [[Oleic Acid co-treated with the compound] results in increased expression of UCP2 mRNA] (PMID 25048947)
- tetrabromobisphenol A promotes the reaction [[Oleic Acid co-treated with the compound] results in increased expression of UCP2 protein] (PMID 25048947)
- Triiodothyronine promotes the reaction [[Oleic Acid co-treated with the compound] results in increased expression of UCP2 mRNA] (PMID 25048947)
- Triiodothyronine promotes the reaction [[Oleic Acid co-treated with the compound] results in increased expression of UCP2 protein] (PMID 25048947)
- [the compound co-treated with Sincalide] results in increased expression of XBP1 mRNA alternative form (PMID 26873426)
- [the compound co-treated with Sincalide] results in increased expression of XBP1 protein alternative form (PMID 26873426)
- Quercetin inhibits the reaction [[Sincalide co-treated with the compound] results in increased expression of XBP1 protein alternative form] (PMID 26873426)

Effects on cell and tissue processes:
- MIR141 mRNA promotes the reaction [the compound results in decreased activation of protein kinase B activity], in Myocytes, Cardiac, Cell Line (PMID 34897970)
- the compound inhibits the reaction [INS protein results in increased activation of protein kinase B activity], in Muscle Fibers, Skeletal, Cell Line, Transformed (PMID 35577173)
- the compound results in decreased activation of protein kinase B activity, in Myocytes, Cardiac, Cell Line (PMID 34897970)
- CYLD protein affects the reaction [the compound results in increased apoptotic process], in Myocytes, Cardiac, Cells, Cultured (PMID 34774660)
- imoxin inhibits the reaction [the compound results in increased apoptotic process], in Myocytes, Cardiac, Cell Line (PMID 30259999)
- [Oleic Acid co-treated with the compound] results in increased apoptotic process, in Hepatocytes, Cells, Cultured (PMID 26190035)
- the compound results in increased apoptotic process, in Myocytes, Cardiac, Cell Line (PMID 30259999)
- the compound results in increased apoptotic process, in Myoblasts, Cell Line (PMID 33604948)
- the compound results in increased apoptotic process, in Myocytes, Cardiac, Cells, Cultured (PMID 34774660)
- quercetin 3-O-glucuronide inhibits the reaction [[Oleic Acid co-treated with the compound] results in increased apoptotic process], in Hepatocytes, Cells, Cultured (PMID 26190035)
- SQSTM1 protein affects the reaction [the compound results in increased apoptotic process], in Myocytes, Cardiac, Cells, Cultured (PMID 34774660)
- Cadmium promotes the reaction [[the compound affects ATP metabolic process] which results in decreased abundance of Adenosine Triphosphate], in Liver, Cell Line, Transformed (PMID 39142430)
- the compound affects ATP metabolic process, in Liver, Cell Line, Transformed (PMID 39142430)
- [the compound affects ATP metabolic process] which results in decreased abundance of Adenosine Triphosphate, in Liver, Cell Line, Transformed (PMID 39142430)
- [CYLD protein affects the reaction [the compound affects autophagy]] which results in increased autolysosome, in Myocytes, Cardiac, Cells, Cultured (PMID 34774660)
- [the compound affects autophagy] which results in increased autophagosome, in Myocytes, Cardiac, Cells, Cultured (PMID 34774660)
- C1QTNF9 protein inhibits the reaction [the compound results in decreased autophagosome-lysosome fusion], in Myocytes, Cardiac, Cells, Cultured (PMID 32278738)
- CYLD protein affects the reaction [[the compound affects autophagy] which results in decreased autophagosome-lysosome fusion], in Myocytes, Cardiac, Cells, Cultured (PMID 34774660)
- [the compound affects autophagy] which results in decreased autophagosome-lysosome fusion, in Myocytes, Cardiac, Cells, Cultured (PMID 34774660)
- the compound results in decreased autophagosome-lysosome fusion, in Myocytes, Cardiac, Cells, Cultured (PMID 32278738)
- [the compound results in decreased autophagosome-lysosome fusion] which results in increased expression of MAP1LC3B protein modified form, in Myocytes, Cardiac, Cells, Cultured (PMID 32278738)
- [the compound results in decreased autophagosome-lysosome fusion] which results in increased expression of SQSTM1 protein, in Myocytes, Cardiac, Cells, Cultured (PMID 32278738)
- CYLD protein affects the reaction [the compound affects autophagy], in Myocytes, Cardiac, Cells, Cultured (PMID 34774660)
- the compound affects autophagy, in Myocytes, Cardiac, Cells, Cultured (PMID 34774660)
- [Oleic Acid co-treated with the compound] promotes the reaction [Chlorpyrifos results in decreased carboxylic ester hydrolase activity], in Hepatocytes, Cell Line, Transformed (PMID 35151815)
- [Acetaminophen affects cellular metabolic process] which results in increased secretion of the compound, in Kidney Tubules, Proximal, Epithelial Cells (PMID 33387578)
- [Gentamicins affects cellular metabolic process] which results in increased secretion of the compound, in Kidney Tubules, Proximal, Epithelial Cells (PMID 33387578)
- NLRP3 protein affects the reaction [the compound results in decreased cellular metabolic process], in Myoblasts, Cell Line (PMID 33236894)
- NOD1 protein affects the reaction [the compound results in decreased cellular metabolic process], in Myoblasts, Cell Line (PMID 33236894)
- NOD2 protein affects the reaction [the compound results in decreased cellular metabolic process], in Myoblasts, Cell Line (PMID 33236894)
- the compound results in decreased cellular metabolic process, in Myocytes, Cardiac, Cells, Cultured (PMID 34774660)
- the compound results in decreased cellular metabolic process, in Myoblasts, Cell Line (PMID 33236894)
- Clomipramine inhibits the reaction [[Lactic Acid co-treated with Pyruvic Acid co-treated with the compound] results in increased cellular respiration], in Liver (PMID 37217012)
- [Lactic Acid co-treated with Pyruvic Acid co-treated with the compound] results in increased cellular respiration, in Liver (PMID 37217012)
- the compound results in increased cellular response to DNA damage stimulus, in Myoblasts, Cell Line (PMID 33604948)
- [Lactic Acid co-treated with Pyruvic Acid co-treated with the compound] results in increased detection of carbon dioxide, in Liver (PMID 37217012)
- [[Lactic Acid co-treated with Pyruvic Acid co-treated with the compound] results in increased detection of carbon dioxide] which results in increased abundance of Carbon Dioxide, in Liver (PMID 37217012)
- the compound results in increased detection of oxidative stress, in Myoblasts, Cell Line (PMID 33604948)
- [the compound results in increased detection of oxidative stress] which results in increased abundance of Reactive Oxygen Species, in Myoblasts, Cell Line (PMID 33604948)
- [Streptozocin affects fatty acid biosynthetic process] which results in increased abundance of the compound, in Intestines (PMID 31009641)
- Zinc inhibits the reaction [[Streptozocin affects fatty acid biosynthetic process] which results in increased abundance of the compound], in Intestines (PMID 31009641)
- [Fat Substitutes results in decreased fatty acid homeostasis] which results in decreased abundance of the compound, in Corpus Striatum (PMID 33359558)
- [Fluorocarbons results in decreased fatty acid homeostasis] which results in decreased abundance of the compound, in Testis (PMID 34081457)
- [Benzo(a)pyrene affects fatty acid metabolic process] which results in decreased abundance of the compound, in Lung (PMID 36736873)
- [bisphenol A affects fatty acid metabolic process] which results in decreased abundance of the compound, in Testis (PMID 36835180)
- [esculentoside A affects fatty acid metabolic process] which results in increased abundance of the compound, in Plasma (PMID 33788351)
- [Isoproterenol affects fatty acid metabolic process] which results in increased abundance of the compound, in Heart (PMID 32924446)
- Clomipramine inhibits the reaction [[[Lactic Acid co-treated with Pyruvic Acid co-treated with the compound] results in increased gluconeogenesis] which results in increased abundance of Glucose], in Liver (PMID 37217012)
- [[Lactic Acid co-treated with Pyruvic Acid co-treated with the compound] results in increased gluconeogenesis] which results in increased abundance of Glucose, in Liver (PMID 37217012)
- 4-hydroxyisoleucine inhibits the reaction [the compound inhibits the reaction [[INS protein results in increased glucose import in response to insulin stimulus] which results in increased uptake of Deoxyglucose]], in Muscle Fibers, Skeletal, Cell Line (PMID 25109277)
- the compound inhibits the reaction [[INS protein results in increased glucose import in response to insulin stimulus] which results in increased uptake of Deoxyglucose], in Muscle Fibers, Skeletal, Cell Line (PMID 25109277)
- Exenatide inhibits the reaction [the compound results in decreased glutathione biosynthetic process], in Pancreas, Insulin-Secreting Cells, Cell Line, Tumor (PMID 27939242)
- the compound results in decreased glutathione biosynthetic process, in Pancreas, Insulin-Secreting Cells, Cell Line, Tumor (PMID 27939242)
- the compound affects glutathione metabolic process, in Insulin-Secreting Cells, Cell Line, Tumor (PMID 28027979)
- [the compound affects glutathione metabolic process] which results in decreased abundance of Glutathione, in Insulin-Secreting Cells, Cell Line, Tumor (PMID 28027979)
- the compound inhibits the reaction [Calcium results in increased glycolytic process], in Heart (PMID 8884025)
- imoxin inhibits the reaction [the compound results in increased lactate dehydrogenase activity], in Myocytes, Cardiac, Cell Line, Extracellular Space (PMID 30259999)
- the compound results in increased lactate dehydrogenase activity, in Myocytes, Cardiac, Cell Line, Extracellular Space (PMID 30259999)
- Bezafibrate inhibits the reaction [[Oleic Acid co-treated with the compound] results in increased lipid biosynthetic process], in Hepatocytes, Cells, Cultured (PMID 26190035)
- [Oleic Acid co-treated with the compound] results in increased lipid biosynthetic process, in Hepatocytes, Cells, Cultured (PMID 26190035)
- quercetin 3-O-glucuronide inhibits the reaction [[Oleic Acid co-treated with the compound] results in increased lipid biosynthetic process], in Hepatocytes, Cells, Cultured (PMID 26190035)
- [Oleic Acid co-treated with the compound co-treated with Ethanol] results in increased lipid catabolic process, in Liver, Cell Line, Tumor (PMID 26854922)
- [Oleic Acid co-treated with the compound] results in increased lipid catabolic process, in Liver, Cell Line, Tumor (PMID 26854922)
- Cadmium promotes the reaction [the compound results in increased lipid droplet formation], in Liver, Cell Line, Transformed (PMID 39142430)
- ENDOG protein inhibits the reaction [[osteum co-treated with the compound] results in increased lipid droplet formation], in Myoblasts, Cardiac, Cells, Cultured (PMID 35798905)
- FUNDC1 protein inhibits the reaction [Cadmium promotes the reaction [the compound results in increased lipid droplet formation]], in Liver, Cell Line, Transformed (PMID 39142430)
- MitoTEMPO inhibits the reaction [Cadmium promotes the reaction [the compound results in increased lipid droplet formation]], in Liver, Cell Line, Transformed (PMID 39142430)
- [Oleic Acid co-treated with the compound] results in increased lipid droplet formation, in Liver, Cell Line, Tumor, Intracellular Space (PMID 25048947)

Compound: Palmitic Acid (MeSH D019308)
